Schematic diagram summarizing positive and negative light effects on genes in the nitrate assimilation pathway of Arabidopsis seedlings
Unique status of NIA2 in nitrate assimilation. Else Müller Jonassen, et al. Plant Signal Behav. 2009 Nov;4(11):1084-1086. PMC2819521, F1

Schematic diagram summarizing positive and negative light effects on genes in the nitrate assimilation pathway of Arabidopsis seedlings. Continuous light (red, far-red, white) induced NIA2 and other genes involved in nitrate assimilation, whereas NRT1.1 was weakly inhibited by light. Light effects on NIA2 and NRT1.1 were enhanced by the presence of HY5/HYH. PIF4 was identified as an inhibitor of NIA2 expression. Our data are compatible with PIF4 acting through the HY5/HYH pathway because NIA2 and NRT1.1 were oppositely influenced in the pif4 mutant, and other genes of nitrate assimilation were not influenced. However, the available data do not determine if PIF4 rather act through a separate signaling cascade (not including HY5/HYH) to inhibit NIA2.

Candidate Homo sapiens genes, from OCR of the figure and alias matching: TNFSF14, NOC2L
